Organism: Prochlorococcus marinus subsp. pastoris (strain CCMP1986 / NIES-2087 / MED4)

Sub-pathway: 5-phospho-alpha-D-ribose 1-diphosphate from D-ribose 5-phosphate (route I)
Step 1 of 1: Ribose-phosphate pyrophosphokinase, gene prs (PMM1080), UniProt Q7V111, EC 2.7.6.1
  D-ribose 5-phosphate + ATP = 5-phospho-alpha-D-ribose 1-diphosphate + AMP + H(+) [RHEA:15609]
  Cofactors: Mg(2+)
  Location: Cytoplasm
  Function: Involved in the biosynthesis of the central metabolite phospho-alpha-D-ribosyl-1-pyrophosphate (PRPP) via the transfer of pyrophosphoryl group from ATP to 1-hydroxyl of ribose-5-phosphate (Rib-5-P).
  Evidence for the pathway: by sequence model

Pathway: 5-phospho-alpha-D-ribose 1-diphosphate biosynthesis (metabolic intermediate biosynthesis) in Prochlorococcus marinus subsp. pastoris (strain CCMP1986 / NIES-2087 / MED4).
